MNXR160468: Omega-3 desaturase (18:0/18:4(6Z,9Z,12Z,15Z))(PC sn-2)

Reaction: Phosphatidylcholine(18:0/18:3(6Z,9Z,12Z)) + 2 NADH + 2 Ferricytochrome b5 + O2 = Phosphatidylcholine(18:0/18:4(6Z,9Z,12Z,15Z)) + 2 Ferrocytochrome b5 + 2 NAD(+) + 2 H2O
Not balanced or not checked.
Compounds:
- Phosphatidylcholine(18:0/18:3(6Z,9Z,12Z)) (MNXM1093754; biggM:pc180183n6)
- NADH (MNXM10; chebi:57945), C21H27N7O14P2, charge -2, SMILES NC(=O)C1=CN([C@@H]2O[C@H](COP(=O)([O-])OP(=O)([O-])OC[C@H]3O[C@@H](N4C=NC5=C4N=CN=C5N)[C@H](O)[C@@H]3O)[C@@H](O)[C@H]2O)C=CC1
- Ferricytochrome b5 (MNXM726596; biggM:ficytb5)
- O2 (MNXM735438; chebi:15379), O2, charge 0, SMILES O=O
- Phosphatidylcholine(18:0/18:4(6Z,9Z,12Z,15Z)) (MNXM1093755; biggM:pc180184n3)
- Ferrocytochrome b5 (MNXM726614; biggM:focytb5)
- NAD(+) (MNXM8; chebi:57540), C21H26N7O14P2, charge -1, SMILES NC(=O)C1=CC=C[N+]([C@@H]2O[C@H](COP(=O)([O-])OP(=O)([O-])OC[C@H]3O[C@@H](N4C=NC5=C4N=CN=C5N)[C@H](O)[C@@H]3O)[C@@H](O)[C@H]2O)=C1
- H2O (WATER; mnx:WATER), H2O, charge 0, SMILES [H]O[H]

The same reaction in each source database:
- BiGG PCW3DS_STC_STA_sn2_c (Omega-3 desaturase (18:0/18:4(6Z,9Z,12Z,15Z))(PC sn-2)): 2 H2O H2O + 2 Nicotinamide adenine dinucleotide + 2 Ferrocytochrome b5 + Phosphatidylcholine(18:0/18:4(6Z,9Z,12Z,15Z)) = 2 Nicotinamide adenine dinucleotide - reduced + O2 O2 + 2 Ferricytochrome b5 + Phosphatidylcholine(18:0/18:3(6Z,9Z,12Z))
